Text mining of the figure suggests these Homo sapiens genes: EGFR, SRC, PELP1, TF

Caption: Simplified possible molecular signaling pathways (1 to 6) of estrogen (E) and estrogen receptors (ER). (1) Classical and direct pathway: ligand activation is followed by binding to the estrogen response element (ERE), including coactivators (CoA) and histone acetyl transferases (HATs) before gene regulation is modified; (2) tethered pathway: ligand dependent pathway which includes protein-protein interaction with other transcription factors, e.g., activator protein 1 (Ap1) and specificity protein 1 (Sp1), after ligand activation, thereby regulating genes by indirect DNA binding following serum response element (SRE) activation of transcription; (3) non-genomic ligand dependent reaction: the receptor (e.g., classical ER, ER isoform or other receptors) is activated by a ligand, which may be associated with the membrane. This is then followed by signaling cascades initiated by second messengers (SM), initiating a rapid physiological response, which does not involve gene regulation; (4) ligand-dependent reaction: ER is methylated by ligand induction and ER–phosphoinositide 3-kinase (PI3K)–steroid receptor coactivator (SRC)-focal adhesion kinase (FAK) forms a complex that further activates the serine/threonine–protein kinase Akt, which then activates transcription without ER binding to DNA; (5) ligand independent reaction: ER–SRC–proline-, glutamic acid and leucine-rich protein 1 (PELP1) forms a complex which then activates transcription, also without ER binding to DNA; (6) another ligand independent reaction activates through other signaling pathways, like growth factor signaling by downstream events of receptor tyrosine kinase (RTKs), such as epidermal growth factor receptor (EGFR), human epidermal growth factor receptor 2 (HER2) and the insulin-like growth factor receptor (IGFR) [,].
Paper: The Role of MicroRNAs as Predictors of Response to Tamoxifen Treatment in Breast Cancer Patients. Nina G. Egeland, et al. Int J Mol Sci. 2015 Oct;16(10):24243-24275. PMC4632748, Figure 1
Pathway figure: Simplified possible molecular signaling pathways (1 to 6) of estrogen (E) and estrogen receptors (ER)
